Pathway figure: A schematic diagram of the role of neuronal nitric oxide synthase (nNOS), miRNA, and NF-E2-related factor 2 NF-E2-related factor 2 (NRF2) pathway in the induction of gastric motility in diabetes
Paper: Sepiapterin alleviates impaired gastric nNOS function in spontaneous diabetic female rodents through NRF2 mRNA turnover and miRNA biogenesis pathway. Pandu R. Gangula, et al. Am J Physiol Gastrointest Liver Physiol. 2018 Dec 1;315(6):G980-G990. PMC6336949, F8
Automatic matches of the figure's words to Homo sapiens gene names (unchecked): NOS1, DGCR8, TARBP2, TARBP2P1, NCOA6, GABPA, NFE2L2

Caption: A schematic diagram of the role of neuronal nitric oxide synthase (nNOS), miRNA, and NF-E2-related factor 2 NF-E2-related factor 2 (NRF2) pathway in the induction of gastric motility in diabetes. Loss of nNOS dimerization increases the levels of miRNA processing proteins DiGeorge Syndrome Critical Region Gene 8 (DGCR8) and HIV1-1 transactivating response RNA-binding protein (TRBP), leading to the biogenesis of miRNA-28, which targets NRF2, causing reduced nitrergically mediated gastric motility. Supplementation of sepiapterin normalizes the gastric function by restoring the pathways outlined above. Arrow indicates activation, whereas bar indicates inhibition. ↑ and ↓ marks in the parenthesis indicate increase and decrease in levels, respectively.
